1,5-Anhydroglucitol (cpd04531) in ModelSEED biochemistry

formula C6H12O5, charge 0, mass 164.0; SMILES OC[C@H]1OC[C@H](O)[C@@H](O)[C@@H]1O; InChIKey MPCAJMNYNOGXPB-SLPGGIOYSA-N

Synonyms: (2R,3S,4R,5S)-2-(hydroxymethyl)oxane-3,4,5-triol; 1,5-ANHYDROSORBITOL; 1,5-Anhydro-D-glucitol; 1,5-Anhydro-D-sorbitol; 1,5-anhydro-D-glucitol; 1,5-anhydro-D-sorbitol; 1-deoxy-D-glucopyranose

KEGG C07326; MetaCyc 15-ANHYDRO-D-GLUCITOL; ChEBI 16070

Consumed in:
- NADP + 1,5-Anhydroglucitol <=> NADPH + H+ + 1,5-Anhydro-D-fructose (rxn03952, EC 1.1.1.263)
- NAD + 1,5-Anhydroglucitol <=> NADH + H+ + 1,5-Anhydro-D-fructose (rxn41004, EC 1.1.1.M2)